Fatty acid biosynthesis in Cereibacter sphaeroides
Subsystem of Imam2013 - Metabolic network in Rhodobacter sphaeroides (iRsp1140) (BioModels MODEL1304240000), a genome-scale metabolic model of Cereibacter sphaeroides. It holds 53 reactions and 32 genes.

1. enoyl-[acyl-carrier-protein] reductase [NADH]
   But-2-enoyl-[acyl-carrierprotein] + NADH + H => Butyryl-[acp] + NAD  (cytosol)
   Genes: RSP_3176 or RSP_2344 or RSP_1256

2. 3-oxoacyl-[acyl-carrier-protein] synthase I
   Butyryl-[acp] + Malonyl-[acyl-carrierprotein] <=> 3-Oxohexanoyl-[acp] + CO2 + Acyl-carrierprotein  (cytosol)
   Genes: RSP_3177 or RSP_3468 or RSP_2464

3. 3-oxoacyl-[acyl-carrier-protein] synthase III
   Acetyl-[acyl-carrierprotein] + Malonyl-[acyl-carrierprotein] <=> Acetoacetyl-[acp] + CO2 + Acyl-carrierprotein  (cytosol)
   Genes: RSP_2612 or RSP_3177 or RSP_3468 or RSP_2464 or RSP_2777

4. 3-oxoacyl-[acyl-carrier-protein] synthase III
   Acetyl-CoA + Acyl-carrierprotein + H <=> CoA + Acetyl-[acyl-carrierprotein]  (cytosol)
   Genes: RSP_2612

5. [Acyl-carrier-protein] S-malonyltransferase
   Malonyl-CoA + Acyl-carrierprotein <=> CoA + Malonyl-[acyl-carrierprotein]  (cytosol)
   Genes: RSP_2682

6. 3-oxoacyl-[acyl-carrier-protein] synthase I
   Hexanoyl-[acp] + Malonyl-[acyl-carrierprotein] <=> 3-Oxooctanoyl-[acp] + CO2 + Acyl-carrierprotein  (cytosol)
   Genes: RSP_3177 or RSP_3468 or RSP_2464

7. 3-oxoacyl-[acyl-carrier-protein] synthase I
   Octanoyl-[acp] + Malonyl-[acyl-carrierprotein] <=> 3-Oxodecanoyl-[acp] + CO2 + Acyl-carrierprotein  (cytosol)
   Genes: RSP_3177 or RSP_3468 or RSP_2464

8. 3-oxoacyl-[acyl-carrier-protein] synthase I
   Decanoyl-[acp] + Malonyl-[acyl-carrierprotein] <=> 3-Oxododecanoyl-[acp] + CO2 + Acyl-carrierprotein  (cytosol)
   Genes: RSP_3177 or RSP_3468 or RSP_2464

9. 3-oxoacyl-[acyl-carrier-protein] synthase I
   Dodecanoyl-[acyl-carrierprotein] + Malonyl-[acyl-carrierprotein] <=> 3-Oxotetradecanoyl-[acp] + CO2 + Acyl-carrierprotein  (cytosol)
   Genes: RSP_3177 or RSP_3468 or RSP_2464

10. 3-oxoacyl-[acyl-carrier-protein] synthase I
   Tetradecanoyl-[acp] + Malonyl-[acyl-carrierprotein] <=> 3-Oxohexadecanoyl-[acp] + CO2 + Acyl-carrierprotein  (cytosol)
   Genes: RSP_3177 or RSP_3468 or RSP_2464

11. 3-oxoacyl-[acyl-carrier-protein] synthase I
   Hexadecanoyl-[acp] + Malonyl-[acyl-carrierprotein] <=> 3-Oxostearoyl-[acp] + CO2 + Acyl-carrierprotein  (cytosol)
   Genes: RSP_3177 or RSP_3468 or RSP_2464

12. RXN0289
   Hexadecanoyl-[acp] + H2O <=> Acyl-carrierprotein + Hexadecanoicacid + 2 H  (cytosol)
   Genes: ?

13. RXN1344
   Octadecanoyl-[acyl-carrierprotein] + H2O <=> Acyl-carrierprotein + Octadecanoicacid + 2 H  (cytosol)
   Genes: ?

14. RXN1347
   Hexadecenoyl-[acyl-carrierprotein] + H2O <=> Acyl-carrierprotein + (9Z)-Hexadecenoicacid + H  (cytosol)
   Genes: ?

15. RXN1348
   (11E)-Octadecenoly-[acyl-carrierprotein] + H2O <=> Acyl-carrierprotein + (11E)-Octadecenoicacid + 2 H  (cytosol)
   Genes: ?

16. 3-oxoacyl-[acyl-carrier-protein] reductase
   3-Oxostearoyl-[acp] + NADPH + H <=> 3-Hydroxyoctadecanoyl-[acp] + NADP  (cytosol)
   Genes: RSP_3888 or RSP_3440 or RSP_3062 or RSP_2538 or RSP_2461 or RSP_2371 or RSP_0610

17. enoyl-ACP dehydratase
   (2E)-Octadecenoyl-[acp] + H2O <=> 3-Hydroxyoctadecanoyl-[acp]  (cytosol)
   Genes: RSP_2712

18. 3-oxoacyl-[acyl-carrier-protein] reductase
   (3R)-3-Hydroxypalmitoyl-[acyl-carrierprotein] + NADP <=> 3-Oxohexadecanoyl-[acp] + NADPH + H  (cytosol)
   Genes: RSP_3888 or RSP_3440 or RSP_3062 or RSP_2538 or RSP_2461 or RSP_2371 or RSP_0610

19. 3-oxoacyl-[acyl-carrier-protein] reductase
   (3R)-3-Hydroxytetradecanoyl-[acyl-carrierprotein] + NADP <=> 3-Oxotetradecanoyl-[acp] + NADPH + H  (cytosol)
   Genes: RSP_3888 or RSP_3440 or RSP_3062 or RSP_2538 or RSP_2461 or RSP_2371 or RSP_0610

20. 3-oxoacyl-[acyl-carrier-protein] reductase
   (R)-3-Hydroxydodecanoyl-[acp] + NADP <=> 3-Oxododecanoyl-[acp] + NADPH + H  (cytosol)
   Genes: RSP_3888 or RSP_3440 or RSP_3062 or RSP_2538 or RSP_2461 or RSP_2371 or RSP_0610

21. 3-oxoacyl-[acyl-carrier-protein] reductase
   (3R)-3-Hydroxydecanoyl-[acyl-carrierprotein] + NADP <=> 3-Oxodecanoyl-[acp] + NADPH + H  (cytosol)
   Genes: RSP_3888 or RSP_3440 or RSP_3062 or RSP_2538 or RSP_2461 or RSP_2371 or RSP_0610

22. 3-oxoacyl-[acyl-carrier-protein] reductase
   (3R)-3-Hydroxyoctanoyl-[acyl-carrierprotein] + NADP <=> 3-Oxooctanoyl-[acp] + NADPH + H  (cytosol)
   Genes: RSP_3888 or RSP_3440 or RSP_3062 or RSP_2538 or RSP_2461 or RSP_2371 or RSP_0610

23. 3-oxoacyl-[acyl-carrier-protein] reductase
   (3R)-3-Hydroxybutanoyl-[acyl-carrierprotein] + NADP <=> Acetoacetyl-[acp] + NADPH + H  (cytosol)
   Genes: RSP_3888 or RSP_3440 or RSP_3062 or RSP_2538 or RSP_2461 or RSP_2371 or RSP_0610

24. 3-oxoacyl-[acyl-carrier-protein] reductase
   (R)-3-Hydroxyhexanoyl-[acp] + NADP <=> 3-Oxohexanoyl-[acp] + NADPH + H  (cytosol)
   Genes: RSP_3888 or RSP_3440 or RSP_3062 or RSP_2538 or RSP_2461 or RSP_2371 or RSP_0610

25. enoyl-[acyl-carrier-protein] reductase [NADH]
   trans-Hex-2-enoyl-[acp] + NADH + H => Hexanoyl-[acp] + NAD  (cytosol)
   Genes: RSP_3176 or RSP_2344 or RSP_1256

26. enoyl-[acyl-carrier-protein] reductase [NADH]
   trans-Oct-2-enoyl-[acp] + NADH + H => Octanoyl-[acp] + NAD  (cytosol)
   Genes: RSP_3176 or RSP_2344 or RSP_1256

27. enoyl-[acyl-carrier-protein] reductase [NADH]
   trans-Dodec-2-enoyl-[acp] + NADH + H => Dodecanoyl-[acyl-carrierprotein] + NAD  (cytosol)
   Genes: RSP_3176 or RSP_2344 or RSP_1256

28. enoyl-[acyl-carrier-protein] reductase [NADH]
   trans-Tetradec-2-enoyl-[acp] + NADH + H => Tetradecanoyl-[acp] + NAD  (cytosol)
   Genes: RSP_3176 or RSP_2344 or RSP_1256

29. enoyl-[acyl-carrier-protein] reductase [NADH]
   trans-Hexadec-2-enoyl-[acp] + NADH + H => Hexadecanoyl-[acp] + NAD  (cytosol)
   Genes: RSP_3176 or RSP_2344 or RSP_1256

30. RXN1345
   Hexadecanoyl-[acp] + Reducedferredoxin + Oxygen + 2 H <=> Hexadecenoyl-[acyl-carrierprotein] + Oxidizedferredoxin + 2 H2O  (cytosol)
   Genes: ?

31. RXN1346
   Octadecanoyl-[acyl-carrierprotein] + Reducedferredoxin + Oxygen + 2 H <=> (11E)-Octadecenoly-[acyl-carrierprotein] + Oxidizedferredoxin + 2 H2O  (cytosol)
   Genes: ?

32. enoyl-[acyl-carrier-protein] reductase [NADH]
   (2E)-Octadecenoyl-[acp] + NADH + H => Octadecanoyl-[acyl-carrierprotein] + NAD  (cytosol)
   Genes: RSP_3176 or RSP_2344 or RSP_1256

33. Acetoacetyl-CoA reductase
   (R)-3-Hydroxybutanoyl-CoA + NADP <=> Acetoacetyl-CoA + NADPH + H  (cytosol)
   Genes: RSP_3963 or RSP_0747

34. Acyl-CoA dehydrogenase
   Hexanoyl-CoA + FAD <=> trans-Hex-2-enoyl-CoA + FADH2  (cytosol)
   Genes: RSP_0156 or RSP_1679

35. Acyl-CoA dehydrogenase
   Palmitoyl-CoA + FAD <=> trans-Hexadec-2-enoyl-CoA + FADH2  (cytosol)
   Genes: RSP_0156

36. Acyl-CoA dehydrogenase
   Tetradecanoyl-CoA + FAD <=> trans-Tetradec-2-enoyl-CoA + FADH2  (cytosol)
   Genes: RSP_0156

37. Acyl-CoA dehydrogenase
   Lauroyl-CoA + FAD <=> 2-trans-Dodecenoyl-CoA + FADH2  (cytosol)
   Genes: RSP_0156

38. Acyl-CoA dehydrogenase
   Decanoyl-CoA + FAD <=> trans-Dec-2-enoyl-CoA + FADH2  (cytosol)
   Genes: RSP_0156

39. Acyl-CoA dehydrogenase
   Octanoyl-CoA + FAD <=> trans-Oct-2-enoyl-CoA + FADH2  (cytosol)
   Genes: RSP_0156

40. Acyl-CoA dehydrogenase
   (S)-2-Methylbutanoyl-CoA + FAD <=> 2-Methylbut-2-enoyl-CoA + FADH2  (cytosol)
   Genes: RSP_0156

41. Acyl-CoA dehydrogenase
   Propanoyl-CoA + FAD <=> Propenoyl-CoA + FADH2  (cytosol)
   Genes: RSP_1434

42. Acyl-CoA dehydrogenase
   2-Methylpropanoyl-CoA + FAD <=> 2-Methylprop-2-enoyl-CoA + FADH2  (cytosol)
   Genes: RSP_0156 or RSP_1679

43. Acyl-CoA dehydrogenase
   5-Methylhex-4-enoyl-CoA + FAD <=> (2E)-5-Methylhexa-2,4-dienoyl-CoA + FADH2  (cytosol)
   Genes: RSP_3182 or RSP_2199 or RSP_0742

44. Acyl-CoA dehydrogenase
   Glutaryl-CoA + H + FAD <=> Crotonoyl-CoA + FADH2 + CO2  (cytosol)
   Genes: RSP_1295

45. acetyl-CoA carboxylase carboxyltransferase subunit alpha
   Acetyl-CoA + Carboxybiotin-carboxyl-carrierprotein + H <=> Malonyl-CoA + Holo-[carboxylase]  (cytosol)
   Genes: (RSP_1772 and RSP_0929) or (RSP_0190 and RSP_0191)

46. 3-hydroxydecanoyl-(acyl carrier protein) dehydratase
   (3R)-3-Hydroxydecanoyl-[acyl-carrierprotein] <=> trans-Dec-2-enoyl-[acp] + H2O  (cytosol)
   Genes: RSP_3178

47. enoyl-[acyl-carrier-protein] reductase [NADH]
   trans-Dec-2-enoyl-[acp] + NADH + H => Decanoyl-[acp] + NAD  (cytosol)
   Genes: RSP_3176 or RSP_2344 or RSP_1256

48. enoyl-ACP dehydratase
   But-2-enoyl-[acyl-carrierprotein] + H2O <=> (3R)-3-Hydroxybutanoyl-[acyl-carrierprotein]  (cytosol)
   Genes: RSP_2712

49. enoyl-ACP dehydratase
   trans-Hex-2-enoyl-[acp] + H2O <=> (R)-3-Hydroxyhexanoyl-[acp]  (cytosol)
   Genes: RSP_2712

50. enoyl-ACP dehydratase
   trans-Oct-2-enoyl-[acp] + H2O <=> (3R)-3-Hydroxyoctanoyl-[acyl-carrierprotein]  (cytosol)
   Genes: RSP_2712

51. enoyl-ACP dehydratase
   trans-Dodec-2-enoyl-[acp] + H2O <=> (R)-3-Hydroxydodecanoyl-[acp]  (cytosol)
   Genes: RSP_2712

52. enoyl-ACP dehydratase
   trans-Tetradec-2-enoyl-[acp] + H2O <=> (3R)-3-Hydroxytetradecanoyl-[acyl-carrierprotein]  (cytosol)
   Genes: RSP_2712

53. enoyl-ACP dehydratase
   trans-Hexadec-2-enoyl-[acp] + H2O <=> (3R)-3-Hydroxypalmitoyl-[acyl-carrierprotein]  (cytosol)
   Genes: RSP_2712

Genes: RSP_3176, RSP_2344, RSP_1256, RSP_3963, RSP_0747, RSP_2612, RSP_3177, RSP_3468, RSP_2464, RSP_2777, RSP_0156, RSP_1679, RSP_1434, RSP_3182, RSP_2199, RSP_0742, RSP_1295, RSP_3888, RSP_3440, RSP_3062, RSP_2538, RSP_2461, RSP_2371, RSP_0610, RSP_1772, RSP_0929, RSP_0190, RSP_0191, RSP_2682, RSP_3178, RSP_2712, ?